A KEGG ortholog group

## Pathways
* Malaria (map05144)

## Functional classification
* KEGG Orthology (KO) > Brite Hierarchies > Protein families: signaling and cellular processes > Glycosylphosphatidylinositol (GPI)-anchored proteins
* Glycosylphosphatidylinositol (GPI)-anchored proteins > Antigens

Name of this ortholog: merozoite surface protein 2
KEGG ortholog K13839
Symbol: MSP2
